Osteoporosis (OP) regulation by protein arginine methyltransferases (PRMTs) (A)PRMT1 influences bone formation and resorption through the BMP2/Smad and other pathways, thereby mitigating OP
Regulation of protein arginine methyltransferase in osteoporosis: a narrative review. Ruiming Wen, et al. Front Cell Dev Biol. 2025;13(NA). PMC12058719, F2

Mechanism of osteoporosis (OP) regulation by protein arginine methyltransferases (PRMTs) (A)PRMT1 influences bone formation and resorption through the BMP2/Smad and other pathways, thereby mitigating OP. (B) PRMT3 enhances the expression of miR-3648 by increasing H4R3me2a levels in the gene promoter region, promoting osteogenic differentiation of mesenchymal stem cells. (C) PRMT4 inhibits osteoclast differentiation and delays cellular ageing by enhancing glucose metabolism and glycolysis flux during osteogenic differentiation. (D) PRMT5 maintains homeostasis in mesenchymal stem cells and regulates their differentiation into osteoblasts and osteoclasts by catalysing histone methylation modifications. (E) ALKBH5 accelerates the degradation of PRMT6 mRNA in an m6A-dependent manner, with the ALKBH5-PRMT6 axis regulating MSC osteogenesis primarily through activation of the PI3K/Akt pathway. (F) PRMT7 positively regulates the BMP signalling pathway by interacting with BMPR type I receptors, leading to arginine methylation of the receptor and promoting osteogenic differentiation of bone marrow stromal cells

Candidate Homo sapiens genes, from OCR of the figure and alias matching: PRMT1, TRAF6, MSX1, SMAD1, SMAD5, SMAD9, CXCL10, RSAD2, PRMT6, PRMT3, MSC, PRMT7, ME2, PPP1CA, DDR2
